Reaction: taurine:ferricytochrome-c oxidoreductase (deaminating)
KEGG reaction R01685

Equation:
Taurine + H2O + 2 Ferricytochrome c <=> Sulfoacetaldehyde + Ammonia + 2 Ferrocytochrome c + 2 H+

Compounds:
  H2O (C00001, H2O)
  Ammonia (C00014, NH3)
  H+ (C00080, H)
  Ferricytochrome c (C00125, C42H44FeN8O8S2R4)
  Ferrocytochrome c (C00126, C42H44FeN8O8S2R4)
  Taurine (C00245, C2H7NO3S)
  Sulfoacetaldehyde (C00593, C2H4O4S)

Substrate-product pairs:
  Ferricytochrome c / Ferrocytochrome c (RC00016)
  Taurine / Sulfoacetaldehyde (RC00062)

Pathways:
  Taurine and hypotaurine metabolism (map00430)
  Metabolic pathways (map01100)

Enzymes:
  (EC 1.4.2.-)

Orthologs:
  taurine dehydrogenase small subunit (tauX, K07255)
  taurine dehydrogenase large subunit (tauY, K07256)

Comment:
  EC1.4.99.2: probably EC1.4.2.-, TauXY
